NR1H4 (nuclear receptor subfamily 1 group H member 4)
Homo sapiens, CollecTRI2

Regulator class: DNA-binding transcription factor
Content: signed links from curated resources and from text mining of abstracts (ExTRI2); counts in brackets are statements of an increase or a decrease

Activated targets (215):
- CTH: ExTRI2, NTNU Curated; PMID 19418582, 21275900, 27475883, 21564085, 36613916
- APOF: ExTRI2; PMID 24211198
- SLC27A5: ExTRI2 (3 up, 0 down); PMID 12754200
- PPARA: ExTRI2 (7 up, 1 down); PMID 27570415, 37903763, 12554753, 15564327, 30206765, 32451200, 29577938, 33979964
- ACER2: ExTRI2; PMID 30706713
- ACOT1: ExTRI2; PMID 34856412
- NR0B2 (nuclear receptor subfamily 0 group B member 2): ExTRI2, TFactS, NTNU Curated, DoRothEA_A (96 up, 6 down); PMID 11705994, 15692145, 15817812, 18842595, 20185821, 22345554, 22683342, 23546875 and 124 more
- DHRS9: ExTRI2; PMID 36340269
- SERPINC1 (serpin family C member 1): ExTRI2 (6 up, 0 down); PMID 34708236
- WNT2B: ExTRI2; PMID 34971821
- SDC1: ExTRI2, GEREDB (5 up, 0 down); PMID 12660231, 27570415
- NISCH: ExTRI2 (2 up, 0 down); PMID 12761213, 10744760, 16494845, 11387316, 24321096
- ABCG8: ExTRI2 (2 up, 0 down); PMID 25582706, 24463082
- APOE: ExTRI2 (2 up, 0 down); PMID 12454263
- KLF11: ExTRI2, TRRUST; PMID 20060466
- SRD5A1: ExTRI2; PMID 37956602
- CRYZ: ExTRI2 (4 up, 0 down); PMID 32914211
- FOXA2: ExTRI2 (2 up, 0 down); PMID 38135007
- BCRP1: ExTRI2 (2 up, 0 down); PMID 22800197
- IL31: ExTRI2; PMID 35686937
- PPARD: ExTRI2; PMID 32451200
- HRAS: ExTRI2; PMID 27409173
- CPT1A: ExTRI2 (2 up, 0 down); PMID 27773935, 36520086
- ACADS: ExTRI2; PMID 27773935
- PPARGC1A (PPARG coactivator 1 alpha): ExTRI2, NTNU Curated (4 up, 0 down); PMID 21493670, 29577938
- C3: ExTRI2, NTNU Curated; PMID 15590640
- IFNB1 (interferon beta 1): ExTRI2; PMID 29100332
- FMO3: ExTRI2, NTNU Curated (2 up, 0 down); PMID 24007921, 23312283
- NFAT5: ExTRI2; PMID 29739889
- HHEX: ExTRI2; PMID 19072826
- AKR1B10: ExTRI2 (4 up, 0 down); PMID 21081494, 21642744
- SIRT6: ExTRI2; PMID 35526796
- EGFR (epidermal growth factor receptor): ExTRI2; PMID 30411380
- HK1: ExTRI2; PMID 36835544
- CYP2E1: ExTRI2; PMID 23032374
- EGR1: ExTRI2 (3 up, 0 down); PMID 19931294
- TRPA1: ExTRI2 (4 up, 0 down); PMID 31668381, 25194674
- FOXM1: ExTRI2, GEREDB (9 up, 0 down); PMID 19998409, 22711662, 25143196, 22135065, 25747392, 30998645
- PLIN1: ExTRI2; PMID 31932588
- CDH2: ExTRI2; PMID 29958417
- TRPM6: ExTRI2; PMID 35216094, 27956139
- INS: ExTRI2, TRRUST (6 up, 0 down); PMID 20060466, 23073079, 23022524, 31630179, 31668381
- MUC4: ExTRI2; PMID 27185392
- ATL1: ExTRI2; PMID 37903763
- IL10 (interleukin 10): ExTRI2 (3 up, 0 down); PMID 26554605, 32018318, 27383204
- SLC2A1: ExTRI2; PMID 19418582
- AQP8 (aquaporin 8): ExTRI2; PMID 16224116
- KLB: ExTRI2 (5 up, 0 down); PMID 26505219
- SULT1C3: ExTRI2; PMID 24335393
- DEFB1 (defensin beta 1): ExTRI2 (2 up, 0 down); PMID 30100908
- S100A8: ExTRI2; PMID 24721598
- FETUB: ExTRI2, GEREDB (3 up, 0 down); PMID 17655523
- MLN: ExTRI2; PMID 34662713
- HSD17B1: ExTRI2; PMID 30449821
- LRAT: ExTRI2; PMID 31862954
- SLC10A6 (solute carrier family 10 member 6): ExTRI2; PMID 26510996
- AGTR1: ExTRI2; PMID 18006431
- VEGFA: ExTRI2, TRRUST (3 up, 2 down); PMID 21364590, 35563650, 35139776
- CERS6: ExTRI2; PMID 30706713
- ACE2 (angiotensin converting enzyme 2): ExTRI2 (4 up, 1 down); PMID 37697930, 35406751, 10368163, 36470304, 37838109, 36484974, 37078749
- ABCA1: ExTRI2, GEREDB (2 up, 1 down); PMID 10968783, 23519696, 19028791, 14613201
- KRT13: ExTRI2, TRRUST (3 up, 0 down); PMID 21619550, 23680185
- FGB: ExTRI2; PMID 15604525
- APOC2: ExTRI2 (6 up, 0 down); PMID 11579204, 25738460, 27773935, 12519762, 27570415, 12454263
- ESR1: ExTRI2; PMID 18563553
- MCF2L: ExTRI2 (3 up, 0 down); PMID 16269519, 24389307
- ANGPTL4 (angiopoietin like 4): ExTRI2 (2 up, 0 down); PMID 35780502
- ABCC3: ExTRI2 (2 up, 1 down); PMID 37769812, 12949728, 38050024, 19027009, 34217791
- BGLAP (bone gamma-carboxyglutamate protein): ExTRI2; PMID 21893226
- DES: ExTRI2; PMID 37841639
- FASN (fatty acid synthase): ExTRI2, NTNU Curated (2 up, 0 down); PMID 16957179, 20373033, 20868235, 31117231
- RUNX2: ExTRI2 (4 up, 0 down); PMID 32650752, 31744088, 23609136
- MMP9: ExTRI2, GEREDB (3 up, 0 down); PMID 19150878, 17071613
- ADCY8: ExTRI2 (6 up, 0 down); PMID 31485455
- TNFRSF10B: ExTRI2; PMID 31561852
- LPL: ExTRI2 (2 up, 0 down); PMID 27773935, 27570415
- PTEN (phosphatase and tensin homolog): ExTRI2 (2 up, 0 down); PMID 25187826
- GPBAR1: ExTRI2 (4 up, 0 down); PMID 28478385, 37839469, 34221867, 37570840, 29486523, 26107166, 26818602
- TNFSF11: ExTRI2; PMID 29100332
- ADH1B: ExTRI2; PMID 23772048
- HDC: ExTRI2; PMID 24415870
- PPARG: ExTRI2 (9 up, 4 down); PMID 21279417, 29361497, 32098797, 15980055, 31206730, 27669202, 20851881, 35227690 and 2 more
- HAMP: ExTRI2; PMID 35956351
- SLC22A4: ExTRI2; PMID 15981587
- MIR33A: ExTRI2 (5 up, 2 down); PMID 31387746, 25593129
- NFE2L2: ExTRI2 (3 up, 0 down); PMID 32371093, 34883073, 28082111
- PCK1: ExTRI2 (7 up, 1 down); PMID 26773931, 16023103, 15564327, 23371517, 22447981
- SIRT1: ExTRI2 (4 up, 1 down); PMID 20185821, 36159018, 20689156, 37040811
- ATP8B1: ExTRI2; PMID 19381753
- NR1I2: ExTRI2, TRRUST, GEREDB, DoRothEA_A (5 up, 1 down); PMID 21476904, 16682417, 29718219
- GSTA2: NTNU Curated; PMID 24007921
- ZAP70: ExTRI2; PMID 11533040
- RXRA: ExTRI2; PMID 35681743
- MMP10: ExTRI2; PMID 27409173
- SOCS3: ExTRI2 (13 up, 0 down); PMID 26416445, 24091600, 25143196, 28696246, 22560881, 26899873, 33164339, 30411380 and 1 more
- SQSTM1: ExTRI2 (6 up, 1 down); PMID 22952826, 32001246, 28086800
- SOD3: ExTRI2 (3 up, 0 down); PMID 25496033
- DGKQ: ExTRI2, GOA (4 up, 0 down); PMID 23767959, 30229432
- NR5A2: GEREDB; PMID 11518759
- CCNE2: ExTRI2; PMID 36123627
- PDGFRB (platelet derived growth factor receptor beta): ExTRI2; PMID 37841639
- CEBPB: ExTRI2; PMID 21596890
- UGT1A3: ExTRI2, GEREDB; PMID 20189675
- THBD: ExTRI2; PMID 24041925
- LEP: ExTRI2; PMID 16446356
- ELAVL1: ExTRI2; PMID 30354208
- IL7: ExTRI2; PMID 29429758
- PLAU: ExTRI2; PMID 16439808
- NOS1: ExTRI2; PMID 35792095
- XBP1: ExTRI2 (3 up, 0 down); PMID 29377207, 36162519
- CCNB1: ExTRI2; PMID 25747392
- HMOX1: ExTRI2 (2 up, 1 down); PMID 34883073, 28082111, 35767918
- SCARB1: ExTRI2, TRRUST, GEREDB (28 up, 1 down); PMID 20956002, 19620049, 19996107, 30996006, 30896855, 37160898, 22540009, 16168958 and 3 more
- GPX4: ExTRI2 (2 up, 0 down); PMID 37903763, 35767918
- KNG1: GEREDB; PMID 12761213
- CCNG2: ExTRI2; PMID 30106441
- HSD3B2: ExTRI2, TRRUST, GEREDB (4 up, 0 down); PMID 19059462
- ADH1A: ExTRI2 (4 up, 0 down); PMID 23772048, 35338439
- SLC23A1: ExTRI2; PMID 23708151
- FGF19: ExTRI2, IntAct, GEREDB, NTNU Curated (74 up, 2 down); PMID 24321096, 16269825, 18179175, 12815072, 17823457, 19237543, 19085950, 19346330 and 83 more
- DDAH2: ExTRI2 (2 up, 0 down); PMID 23593273
- NOS3: ExTRI2, GEREDB (5 up, 0 down); PMID 18006476, 31669041, 35139776, 26710942
- CA14: ExTRI2; PMID 22006858
- SLCO1B3: ExTRI2, TRRUST, GEREDB, NTNU Curated (5 up, 0 down); PMID 16741617, 12055601, 14699511, 27079614, 38050024
- APOA1: ExTRI2, NTNU Curated (3 up, 7 down); PMID 11927623, 21464203, 14613201, 29541476
- ABCC2: ExTRI2 (16 up, 7 down); PMID 28051334, 26292095, 34273652, 26723467, 35444014, 11706036, 16706681, 32534360 and 14 more
- LILRB3: ExTRI2; PMID 24721598
- RUBCN: ExTRI2 (2 up, 0 down); PMID 32001325
- SLCO1A2: ExTRI2 (3 up, 0 down); PMID 15981587, 24970118
- BAAT (bile acid-CoA:amino acid N-acyltransferase): ExTRI2 (3 up, 0 down); PMID 12754200, 27609522
- UGT2B4: ExTRI2, HTRI, TRRUST, DoRothEA_A (5 up, 3 down); PMID 12806625, 16706681, 25948711, 36271579
- VLDLR: ExTRI2 (4 up, 0 down); PMID 15147890, 27570415
- ORM1: ExTRI2 (2 up, 0 down); PMID 23861371
- SLC47A1 (solute carrier family 47 member 1): ExTRI2; PMID 29346429
- SOCS2: ExTRI2; PMID 30787420
- NAGS: ExTRI2; PMID 21757002
- PGR: ExTRI2; PMID 17333335
- ADIPOQ: ExTRI2; PMID 29668847
- VIPR1: ExTRI2, GEREDB (3 up, 0 down); PMID 16037943
- GAD2: ExTRI2; PMID 25870546
- FOXO3: ExTRI2; PMID 25460735
- FABP6: ExTRI2, TRRUST, TFactS, NTNU Curated, DoRothEA_A (23 up, 1 down); PMID 10514450, 12479580, 10753890, 10334992, 12393883, 15935148, 11984532, 18656623 and 23 more
- SLC1A5: ExTRI2, NTNU Curated (4 up, 0 down); PMID 16197915, 17127344
- SLC15A1: ExTRI2 (2 up, 2 down); PMID 32341465, 15981587
- TLE3: ExTRI2; PMID 37396519
- PDK4: ExTRI2, GEREDB (4 up, 1 down); PMID 15721319, 35251469, 26728993, 21924881
- NGF: ExTRI2 (2 up, 0 down); PMID 30260705
- CCL15: ExTRI2; PMID 23680185
- PPL: ExTRI2; PMID 23849208
- IBSP (integrin binding sialoprotein): ExTRI2; PMID 21893226
- SLC7A1: ExTRI2; PMID 19605523
- NFKB1: TRRUST; PMID 21364590
- MIR29A: ExTRI2 (3 up, 0 down); PMID 21511916, 31280460
- PRKAA2 (protein kinase AMP-activated catalytic subunit alpha 2): ExTRI2; PMID 36139556
- NDRG2: ExTRI2, NTNU Curated (8 up, 0 down); PMID 23056173, 23541942
- FGFR4: ExTRI2 (2 up, 0 down); PMID 31626262, 34268860
- CDX2: ExTRI2, GEREDB (13 up, 0 down); PMID 20104269, 30747230, 29849798, 35449124, 36765033, 26324224
- CDH1: ExTRI2 (4 up, 1 down); PMID 21430080, 38036169, 32404932
- APOM: ExTRI2; PMID 22054074
- ACSL3: ExTRI2; PMID 37903763
- NR3C1: ExTRI2 (5 up, 0 down); PMID 24004655, 22447981
- SLCO1B1: ExTRI2 (8 up, 0 down); PMID 20827719, 32292349, 38132446, 15981587, 27818225, 38050024
- TCEA2: ExTRI2; PMID 23680185
- AQP2: ExTRI2 (6 up, 0 down); PMID 29739889, 24464484, 31091123, 30305310
- SLC23A2: ExTRI2; PMID 23708151
- RECK: ExTRI2 (3 up, 1 down); PMID 24291500, 37904642, 38139236
- NQO1 (NAD(P)H quinone dehydrogenase 1): ExTRI2; PMID 35780502, 35797440
- ABCB1: ExTRI2, NTNU Curated (2 up, 0 down); PMID 24007921, 26177448, 32248018, 21421739
- MIR144: ExTRI2 (2 up, 0 down); PMID 23519696
- SLC2A4: ExTRI2, GEREDB, NTNU Curated (5 up, 0 down); PMID 18769028
- PTPN6: ExTRI2 (2 up, 0 down); PMID 11278771, 18006431
- MAFG: ExTRI2; PMID 35767918, 26501563, 25651182, 32371093
- SPX (spexin hormone): ExTRI2 (2 up, 0 down); PMID 35883602
- DDAH1: ExTRI2 (3 up, 0 down); PMID 17065154, 19605523, 23878601, 28696246
- ARG1: ExTRI2; PMID 27383204
- ALPP: ExTRI2 (2 up, 0 down); PMID 21893226
- ACOX1: ExTRI2; PMID 21924881
- POU2F2: ExTRI2; PMID 36815051
- ABCB11: ExTRI2, HTRI, TRRUST, GEREDB, NTNU Curated, DoRothEA_A (97 up, 13 down); PMID 11387316, 18668687, 23546875, 19833092, 35557817, 19809379, 11870371, 28051334 and 99 more
- MUC2 (mucin 2, oligomeric mucus/gel-forming): ExTRI2, GEREDB (3 up, 0 down); PMID 20104269, 30747230, 26324224
- CISH: ExTRI2 (3 up, 0 down); PMID 22817871
- LDLR: ExTRI2 (4 up, 0 down); PMID 30354208
- UGT2B10: ExTRI2 (3 up, 0 down); PMID 28267333
- ABCG5: ExTRI2 (7 up, 0 down); PMID 21319191, 16264196, 25582706, 26867564, 34767876, 24463082, 37736845, 36098472
- AQP1: ExTRI2; PMID 16224116
- CDKN1A: ExTRI2 (3 up, 1 down); PMID 28496032, 26416445, 23124354
- CCL14: ExTRI2; PMID 23680185
- ERN1: ExTRI2 (4 up, 0 down); PMID 29377207
- SLC51B: ExTRI2 (16 up, 1 down); PMID 35767918, 16357057, 20422499, 16251721, 16269519, 24264050, 32190263, 16357058 and 13 more
- PLTP: ExTRI2, TRRUST, NTNU Curated (4 up, 0 down); PMID 10998425, 14990788, 10744760, 11254888, 12454263, 11867625, 25315435, 11579204 and 1 more
- CES1: ExTRI2; PMID 24038130, 37042626
- MAT2A: ExTRI2; PMID 32371093
- TRIB3: ExTRI2; PMID 15564327
- SLC22A5: ExTRI2; PMID 15981587
- SNAI2: ExTRI2; PMID 34510400
- SULT2A1 (sulfotransferase family 2A member 1): ExTRI2 (5 up, 3 down); PMID 23674610, 14978251, 16946559, 15198932, 34926449, 12875239, 16864508
- CCL25: ExTRI2; PMID 26554605
- DCN: ExTRI2, TRRUST, GEREDB (5 up, 0 down); PMID 18514055
- AGTR2: ExTRI2, GEREDB (4 up, 0 down); PMID 18006431, 26710942
- SULT1C4: ExTRI2, NTNU Curated (2 up, 0 down); PMID 24335393
- ALAS1: ExTRI2, GEREDB (3 up, 0 down); PMID 17975826, 8089549
- HRG: ExTRI2 (3 up, 0 down); PMID 25363753
- ABCB4: ExTRI2, TRRUST, SIGNOR, GEREDB, NTNU Curated, DoRothEA_A (19 up, 0 down); PMID 14527955, 20422497, 23680185, 37769812, 16706681, 37818704, 26812075, 28234635 and 8 more
- ASS1: ExTRI2 (2 up, 0 down); PMID 35477090
- S1PR2 (sphingosine-1-phosphate receptor 2): ExTRI2; PMID 27027402
- PCK2: ExTRI2, GEREDB (2 up, 0 down); PMID 15564327, 31836014
- CYP39A1: ExTRI2; PMID 34268860
- SLC2A2: ExTRI2 (2 up, 0 down); PMID 33029898, 31836014
- FGF21: ExTRI2 (10 up, 0 down); PMID 22661717, 27003131, 28424617, 30890204, 26741352, 6551156
- MDM2: ExTRI2 (4 up, 0 down); PMID 33889569, 35347542
- NUMB: ExTRI2; PMID 33845903
- SMAD3: ExTRI2 (2 up, 4 down); PMID 27853248, 37790634, 32944984
- FNDC5: ExTRI2; PMID 31191305
- SLC51A: ExTRI2 (22 up, 1 down); PMID 35767918, 16251721, 16357057, 16269519, 20422499, 26177448, 22291955, 26812075 and 21 more
- CYP51A1 (cytochrome P450 family 51 subfamily A member 1): ExTRI2; PMID 37789469

Repressed targets (164):
- TJP1: ExTRI2; PMID 38069256
- ACTG2 (actin gamma 2, smooth muscle): ExTRI2, GEREDB (0 up, 2 down); PMID 15860571
- MTTP: ExTRI2, GEREDB (1 up, 6 down); PMID 15337761, 20699090, 27570415, 32003602
- SPHK1: ExTRI2 (0 up, 2 down); PMID 37823198
- LIPC: ExTRI2 (1 up, 5 down); PMID 15342685, 20373033
- ABCC4: ExTRI2, TRRUST, NTNU Curated, DoRothEA_A (2 up, 5 down); PMID 22291955, 21296199, 33827559, 12949728, 19027009
- SLC10A1: ExTRI2, GEREDB (8 up, 15 down); PMID 12483266, 30556041, 29721568, 29660435, 32841642, 29202514, 16706681, 36271579 and 19 more
- CCNA2: ExTRI2 (1 up, 3 down); PMID 25596928, 27738335
- BCL2: ExTRI2; PMID 33594777
- MIR122: ExTRI2 (4 up, 1 down); PMID 26302777
- RPS6KB1: ExTRI2; PMID 27109477
- TIMP2: GEREDB; PMID 15860571
- SLCO2B1: ExTRI2; PMID 34217791, 33827559
- ST6GAL1: ExTRI2; PMID 33883138
- MAP1LC3A: ExTRI2; PMID 33368684
- CYP3A4: ExTRI2 (1 up, 6 down); PMID 15454728, 25725071, 16327028, 11509573, 32248018, 25332983, 19429418, 28043194 and 4 more
- EPHA1: ExTRI2; PMID 36792038
- SLC22A7 (solute carrier family 22 member 7): ExTRI2; PMID 15692145
- MMP2: ExTRI2; PMID 36139556
- PSMD10: ExTRI2, NTNU Curated (0 up, 7 down); PMID 23172628, 28535186
- HMGCR: ExTRI2 (0 up, 2 down); PMID 36139556
- CIDEA: ExTRI2; PMID 31117231
- LGR5: ExTRI2 (2 up, 1 down); PMID 36168631, 38069256
- AIM2: ExTRI2 (0 up, 7 down); PMID 38183609, 37918680
- CYP2D6: ExTRI2 (1 up, 1 down); PMID 37550070, 25926433
- DNM3: ExTRI2; PMID 35792095
- SESN2 (sestrin 2): ExTRI2 (1 up, 2 down); PMID 36715418
- CTNNB1: ExTRI2 (3 up, 6 down); PMID 38069256, 35614513, 25184625, 32565960, 17183066, 21430080
- MIR34A: ExTRI2 (0 up, 4 down); PMID 20185821, 20689156
- UGT1A1: ExTRI2 (0 up, 2 down); PMID 17988216, 20070244, 32976922
- CD44: ExTRI2; PMID 38069256
- SLC10A2: ExTRI2, GEREDB (3 up, 6 down); PMID 15591588, 28733267, 16706681, 21591702, 17448567, 27580383, 24389307, 31623375 and 5 more
- FUT8: ExTRI2; PMID 33883138
- SREBF2: ExTRI2 (3 up, 2 down); PMID 36139556, 25593129
- PKLR: GEREDB; PMID 15899888
- LPIN1: ExTRI2 (1 up, 1 down); PMID 34270928, 38006926
- NLRP3: ExTRI2 (0 up, 4 down); PMID 30208322, 36347120
- FN1: ExTRI2 (0 up, 2 down); PMID 38036169
- THRSP (thyroid hormone responsive): ExTRI2, GEREDB (0 up, 2 down); PMID 15899888
- ARL11: ExTRI2; PMID 35998709
- CASP3: ExTRI2; PMID 26238153
- PCSK9: ExTRI2, GEREDB (0 up, 4 down); PMID 18298956
- SELP: ExTRI2; PMID 22135065
- MGAT5: ExTRI2; PMID 33883138
- MIR107: ExTRI2; PMID 38192027
- RELA: ExTRI2, TRRUST (1 up, 1 down); PMID 21364590, 25184625
- LPA: ExTRI2 (0 up, 6 down); PMID 21804189, 27298021, 15837165, 35408941
- RALA: ExTRI2; PMID 24785097
- IL6 (interleukin 6): ExTRI2, GEREDB, NTNU Curated (0 up, 14 down); PMID 19118524, 19864602, 19028791, 18981289, 33968024, 30001540, 17660268, 21431940 and 2 more
- PARP1: ExTRI2 (0 up, 2 down); PMID 23178280
- SMAD7: ExTRI2; PMID 37790634
- CYP46A1: ExTRI2; PMID 29928671
- CX3CL1: ExTRI2; PMID 32984886
- RAB7A (RAB7A, member RAS oncogene family): ExTRI2; PMID 32001246
- SLC17A5: ExTRI2 (0 up, 2 down); PMID 24747563, 16864508
- IL17A: ExTRI2 (1 up, 1 down); PMID 36508655
- CD34: ExTRI2; PMID 38069256
- ACTA2: ExTRI2 (1 up, 1 down); PMID 37976698, 35855861, 24747563, 37841639
- NPC1L1: ExTRI2; PMID 21591702
- ESR2: ExTRI2; PMID 30428773
- NR1I3: ExTRI2 (0 up, 5 down); PMID 21296199, 30620001, 12923173, 29718219
- PCSK1 (proprotein convertase subtilisin/kexin type 1): ExTRI2 (0 up, 2 down); PMID 30536761, 29940597
- EPHB1 (EPH receptor B1): ExTRI2 (0 up, 2 down); PMID 18006431
- ACACA: ExTRI2, GEREDB (0 up, 4 down); PMID 15899888, 30668392, 30196282
- PRL: ExTRI2 (3 up, 6 down); PMID 29721568, 35712714, 29660435, 22291955, 29427579, 27818225, 32371093, 11509573 and 6 more
- SREBF1: ExTRI2, GEREDB, NTNU Curated (2 up, 10 down); PMID 20699090, 20699418, 19028791, 15146238, 17660268, 19496086, 27904713, 19126757 and 7 more
- CPOX: ExTRI2; PMID 8089549
- FFAR2: ExTRI2 (0 up, 3 down); PMID 31932631
- NAMPT: ExTRI2 (0 up, 3 down); PMID 26450152
- PON1: ExTRI2, GEREDB (0 up, 7 down); PMID 16269825, 16284190
- HNF4A: ExTRI2, GEREDB; PMID 11535594, 18457666, 19996107
- UROD: ExTRI2; PMID 8089549
- BCL2L1: ExTRI2 (0 up, 3 down); PMID 25143196, 27127878, 33594777
- CRP: ExTRI2, GEREDB (0 up, 4 down); PMID 19118524
- VCAM1: ExTRI2; PMID 24747563
- MIR199A1: ExTRI2 (0 up, 6 down); PMID 22265968
- CD163: ExTRI2; PMID 35998709
- VDR: ExTRI2; PMID 20006981, 25184625, 23897575
- CCR2: ExTRI2; PMID 32984886
- EDN1: ExTRI2, TRRUST, GEREDB (1 up, 7 down); PMID 16357303, 18006476, 21085652
- CX3CR1: ExTRI2; PMID 32984886
- DGAT2: ExTRI2 (1 up, 1 down); PMID 34270928, 38006926
- CYP7A1: ExTRI2, TRRUST, GEREDB, NTNU Curated (16 up, 119 down); PMID 17135343, 20699090, 19085950, 19237543, 20338915, 19056864, 10334992, 10673288 and 133 more
- NFATC1: ExTRI2; PMID 23609136
- CFTR: ExTRI2 (0 up, 2 down); PMID 29351391
- PLA2G4A: ExTRI2; PMID 15810635
- APOC3: ExTRI2, GEREDB (0 up, 7 down); PMID 15047603, 12891557, 27570415
- CIDEC: ExTRI2; PMID 31117231
- MMP7: ExTRI2 (0 up, 5 down); PMID 30967475
- PLA2G12B: ExTRI2 (0 up, 4 down); PMID 27471003
- CYP17A1: ExTRI2; PMID 21123943
- MYC: ExTRI2 (1 up, 2 down); PMID 30556042, 32299194
- STAT3: ExTRI2 (2 up, 4 down); PMID 36848082, 24091600, 22560881, 24954587, 26416445
- STAT6: ExTRI2; PMID 35998709
- ST3GAL6: ExTRI2; PMID 33883138
- TLR4: ExTRI2; PMID 35597796
- CLDN1: ExTRI2; PMID 38069256
- COL1A1 (collagen type I alpha 1 chain): ExTRI2, GEREDB (1 up, 1 down); PMID 15521018, 15860571, 23609136
- SLC22A1: ExTRI2; PMID 30592786, 36815051
- CYP27A1: ExTRI2 (0 up, 7 down); PMID 24068255, 30920307, 27639250, 23313557, 35797440
- ACSL1: ExTRI2; PMID 30580099
- MLXIPL: ExTRI2; PMID 23530060, 32702472
- CEBPA: ExTRI2; PMID 29361497
- DDIT3: ExTRI2; PMID 28895119
- FSD1: ExTRI2; PMID 34510400
- NOTCH1: ExTRI2 (0 up, 6 down); PMID 33845903
- SLC6A1 (solute carrier family 6 member 1): ExTRI2; PMID 25870546
- SCD: ExTRI2 (1 up, 1 down); PMID 25617503, 38006926
- GCG: ExTRI2 (8 up, 21 down); PMID 26134028, 30536761, 31387746, 29940597, 31932631, 36302774, 32702472, 30671099 and 12 more
- CREB1: ExTRI2 (1 up, 5 down); PMID 31387746, 31812977, 32453814
- TGFB1 (transforming growth factor beta 1): ExTRI2 (2 up, 4 down); PMID 24475141, 37790634, 15521018, 28596381, 20396700
- NR1H3 (nuclear receptor subfamily 1 group H member 3): ExTRI2, GEREDB (2 up, 3 down); PMID 10360171, 37976698, 25156247
- IGF1R: ExTRI2; PMID 26302777
- CCNG1: ExTRI2; PMID 26302777
- CYP2C19: ExTRI2 (1 up, 1 down); PMID 29718219
- GPT: ExTRI2; PMID 24747563
- KHDRBS1: ExTRI2; PMID 32001246
- FAS: ExTRI2; PMID 30196282
- NOS2: ExTRI2, GEREDB (1 up, 5 down); PMID 18029909, 35792095, 32984886, 18972444, 25184625, 19864602
- CCND1: ExTRI2, NTNU Curated (6 up, 7 down); PMID 18981289, 31223053, 28377627, 25650661, 24954587, 38069256, 26744468, 20194350 and 1 more
- RARRES2: ExTRI2, NTNU Curated (2 up, 1 down); PMID 23507574
- CCL2: ExTRI2, CytReg (3 up, 4 down); PMID 26474702, 28505368, 32984886
- ALDH1A1: ExTRI2; PMID 35869657
- SULT1E1: ExTRI2 (0 up, 5 down); PMID 28912067, 29929982
- CDK4: ExTRI2; PMID 30556042
- ERBB2: ExTRI2; PMID 21499302
- MAPK1: ExTRI2; PMID 23119029
- GBA2: ExTRI2 (0 up, 2 down); PMID 30528660, 38069256
- IL17F: ExTRI2; PMID 36508655
- TIMP1: ExTRI2, GEREDB (0 up, 3 down); PMID 15860571, 31280460
- STK11: ExTRI2, TRRUST (4 up, 1 down); PMID 22265968
- CDKN2A: ExTRI2 (0 up, 5 down); PMID 22969091, 26165647
- SPP1 (secreted phosphoprotein 1): ExTRI2, GEREDB (1 up, 5 down); PMID 19880446, 21893226
- APOB: ExTRI2; PMID 15337761
- CYP19A1: ExTRI2 (1 up, 9 down); PMID 20026603, 30428773, 22648540, 17047076, 30449821, 23124354
- EPHA2: ExTRI2; PMID 24115725
- IL1B: ExTRI2, GEREDB (1 up, 5 down); PMID 19864602, 17183066, 19028791, 37976698, 36516265, 32984886, 34179517
- TH: ExTRI2 (0 up, 2 down); PMID 35058750
- G6PC1: ExTRI2 (2 up, 1 down); PMID 26773931, 23371517, 22447981
- ICAM1 (intercellular adhesion molecule 1): ExTRI2, NTNU Curated (5 up, 1 down); PMID 15817812, 18948497
- TNF: ExTRI2, GEREDB (0 up, 7 down); PMID 19864602, 19028791, 18948497, 32984886, 21431940, 29328388
- UROS: ExTRI2; PMID 8089549
- IFNG (interferon gamma): ExTRI2 (0 up, 7 down); PMID 18972444, 36516265, 22728874, 19864602, 21431940, 22993736
- CSAD: ExTRI2 (0 up, 2 down); PMID 29871716, 24033844
- POU5F1: ExTRI2; PMID 31932555
- NCK1: ExTRI2 (2 up, 2 down); PMID 38192027, 30208322
- HMBS: ExTRI2; PMID 8089549
- ACTA1: ExTRI2 (0 up, 2 down); PMID 38036169
- CYP8B1: ExTRI2 (0 up, 12 down); PMID 32371093, 17720959, 36055192, 30232649, 29721568, 17895379, 25651182, 32976922 and 12 more
- PLIN2: ExTRI2; PMID 24875360
- MADCAM1: ExTRI2; PMID 26554605
- TLR2: ExTRI2; PMID 25184625
- PTGS2: ExTRI2, GEREDB (2 up, 6 down); PMID 18029909, 23280144, 28066584, 18972444, 15810635, 26609171, 19864602, 35998709
- BDNF: ExTRI2 (1 up, 2 down); PMID 29677620, 31812977, 32453814
- BAX: ExTRI2; PMID 33594777
- MAPK8: ExTRI2 (1 up, 1 down); PMID 29100332, 25496033, 19996107
- CD274: ExTRI2 (2 up, 3 down); PMID 30975694, 37261088, 33529916, 35211760
- IL2: ExTRI2, GEREDB (0 up, 2 down); PMID 19864602
- APOA5: ExTRI2, GEREDB (2 up, 1 down); PMID 12709436, 16844773, 19496086
- GLP1R (glucagon like peptide 1 receptor): ExTRI2 (1 up, 6 down); PMID 33611845, 30536761, 31387746, 26859552, 34273530
- SULT1A3: ExTRI2 (0 up, 4 down); PMID 37487659
- MIR135A1: ExTRI2; PMID 30106441
- CETP: ExTRI2, GEREDB, NTNU Curated (5 up, 2 down); PMID 18562803, 23620138, 11254888
- TP53: ExTRI2 (4 up, 4 down); PMID 33889569, 23124354, 28496032, 26744468, 22728874, 20185821, 35347542

Targets with no sign in the literature, given a positive sign by the database's default rules (61):
- GSS (glutathione synthetase): ExTRI2; PMID 32371093
- OSGIN1 (oxidative stress induced growth inhibitor 1): ExTRI2; PMID 35767918, 36405253
- FXR1 (FMR1 autosomal homolog 1): ExTRI2; PMID 11279518, 36466996
- RGPD2 (RANBP2 like and GRIP domain containing 2): ExTRI2; PMID 32706158
- CYP2B7P (cytochrome P450 family 2 subfamily B member 7, pseudogene): ExTRI2; PMID 29718219
- TFEB (transcription factor EB): ExTRI2; PMID 37957360
- ADAM17 (ADAM metallopeptidase domain 17): ExTRI2; PMID 37904642
- TNFRSF12A (TNF receptor superfamily member 12A): ExTRI2; PMID 25719402
- MIR199A2 (microRNA 199a-2): ExTRI2; PMID 34774795
- CASP1 (caspase 1): ExTRI2; PMID 37976698, 34179517
- TJP2 (tight junction protein 2): ExTRI2; PMID 31105019
- LRP2 (LDL receptor related protein 2): ExTRI2; PMID 19595142
- AGT (angiotensinogen): ExTRI2; PMID 18006431
- CYP2B6 (cytochrome P450 family 2 subfamily B member 6): ExTRI2; PMID 10462436, 23704699
- YY1 (YY1 transcription factor): ExTRI2; PMID 29216638
- ABCG2 (ATP binding cassette subfamily G member 2 (JR blood group)): ExTRI2; PMID 33827559
- CYP11A1 (cytochrome P450 family 11 subfamily A member 1): ExTRI2; PMID 37686300
- NUP62 (nucleoporin 62): ExTRI2; PMID 37976698
- SLC7A7 (solute carrier family 7 member 7): NTNU Curated; PMID 19605523
- PTK2 (protein tyrosine kinase 2): ExTRI2; PMID 19150878
- ALAD (aminolevulinate dehydratase): ExTRI2; PMID 8089549
- MSTN (myostatin): ExTRI2; PMID 28956216
- MIR26A1 (microRNA 26a-1): ExTRI2; PMID 26107166
- ADAM10 (ADAM metallopeptidase domain 10): ExTRI2; PMID 37904642
- CYP4F3 (cytochrome P450 family 4 subfamily F member 3): ExTRI2; PMID 15581596, 31883408
- PDIA5 (protein disulfide isomerase family A member 5): ExTRI2; PMID 26812075
- DYRK3 (dual specificity tyrosine phosphorylation regulated kinase 3): ExTRI2; PMID 26812075
- PYY (peptide YY): ExTRI2; PMID 33800566
- FECH (ferrochelatase): ExTRI2; PMID 8089549
- AIFM2 (AIF family member 2, ferroptosis suppressor): ExTRI2; PMID 35767918
- PPP1R3B (protein phosphatase 1 regulatory subunit 3B): ExTRI2; PMID 33553972, 26812075
- MMP13 (matrix metallopeptidase 13): ExTRI2; PMID 27409173
- CORO1A (coronin 1A): ExTRI2; PMID 16040207
- CCL20 (C-C motif chemokine ligand 20): ExTRI2; PMID 18510604
- CXCL2 (C-X-C motif chemokine ligand 2): ExTRI2; PMID 26369990
- ANG (angiogenin): ExTRI2; PMID 27956139
- PGP (phosphoglycolate phosphatase): ExTRI2; PMID 21421739
- SLC26A3 (solute carrier family 26 member 3): ExTRI2; PMID 27956139
- PARP9 (poly(ADP-ribose) polymerase family member 9): ExTRI2; PMID 27609522
- CD36 (CD36 molecule (CD36 blood group)): GEREDB; PMID 20949026
- OCLN (occludin): ExTRI2; PMID 9991304
- ZFP36L1 (ZFP36 like 1 zinc finger CCCH-type): ExTRI2; PMID 28891815
- CGNL1 (cingulin like 1): ExTRI2; PMID 26812075
- AKAP13 (A-kinase anchoring protein 13): ExTRI2; PMID 26812075
- AKR1C2 (aldo-keto reductase family 1 member C2): ExTRI2, GEREDB; PMID 12393883, 37956602
- PTGS1 (prostaglandin-endoperoxide synthase 1): ExTRI2; PMID 19864602
- PLG (plasminogen): ExTRI2; PMID 15837165
- SOX9 (SRY-box transcription factor 9): ExTRI2; PMID 34505013
- F11R (F11 receptor): ExTRI2; PMID 9991304
- RHOBTB3 (Rho related BTB domain containing 3): ExTRI2; PMID 36939994
- CXCL8 (C-X-C motif chemokine ligand 8): ExTRI2; PMID 26369990, 18510604
- GGT6 (gamma-glutamyltransferase 6): ExTRI2; PMID 35767918
- SLC22A2 (solute carrier family 22 member 2): ExTRI2; PMID 32846898
- LGALS4 (galectin 4): ExTRI2; PMID 25315435
- TBX6 (T-box transcription factor 6): ExTRI2; PMID 26812075
- SMPD3 (sphingomyelin phosphodiesterase 3): ExTRI2; PMID 33938457
- BDKRB2 (bradykinin receptor B2): ExTRI2; PMID 30139242, 26710942
- EGFL7 (EGF like domain multiple 7): ExTRI2; PMID 32221722
- MAT1A (methionine adenosyltransferase 1A): ExTRI2; PMID 32371093
- MRGPRX4 (MAS related GPR family member X4): ExTRI2; PMID 31500698
- RNASE4 (ribonuclease A family member 4): ExTRI2; PMID 27956139
